cysteinyl-arginyl-tyrosyl-prolyl-glutamyl-valyl-glutamyl-isoleucyl-cysteine (1-9) disulfide
organism not stated, Comparative Toxicogenomics Database, MeSH C560298

Interactions in context:
- cysteinyl-arginyl-tyrosyl-prolyl-glutamyl-valyl-glutamyl-isoleucyl-cysteine (1-9) disulfide binds to and results in decreased activity of PIN1 protein (PMID 21545152)
